ERG3, C-5 sterol desaturase (Saccharomyces cerevisiae S288c)
============================================================

Lipid-related gene in the LIPID MAPS Proteome Database (LMP006956). Gene ID 850745. UniProt P32353.

Synonyms: PSO6; SYR1
EC Number: 1.3.3.-
Cofactor: Name=Fe cation; Xref=ChEBI:CHEBI:24875; Evidence= ;
Cofactor: Name=Fe cation; Xref=ChEBI:CHEBI:24875; Evidence={ECO:0000250};
Function: Catalyzes the introduction of a C-5 double bond in the B ring of ergosterol. May contribute to the regulation of ergosterol biosynthesis.
Pathway: Steroid metabolism; ergosterol biosynthesis; ergosterol from zymosterol: step 3/5.
Similarity: Belongs to the sterol desaturase family
Similarity: Belongs to the sterol desaturase family. {ECO:0000305}.
Subcellular Location: Endoplasmic reticulum membrane {ECO:0000305}; Multi-pass membrane protein .
Subcellular Location: Endoplasmic reticulum membrane {ECO:0000305}; Multi-pass membrane protein {ECO:0000305}.
Subunit: Interacts with ERG28
Subunit: Interacts with ERG28. {ECO:0000269 PubMed:15995173}.
KEGG pathways: Biosynthesis of secondary metabolites; Ergocalciferol biosynthesis; Metabolic pathways; Steroid biosynthesis
BioCyc pathways: ergosterol biosynthesis; ergosterol biosynthesis I; superpathway of ergosterol biosynthesis; superpathway of ergosterol biosynthesis I
Reactome pathways: Activation of gene expression by SREBF (SREBP); Cholesterol biosynthesis; Metabolism; Metabolism of lipids and lipoproteins; Regulation of cholesterol biosynthesis by SREBP (SREBF)
GO function: C-5 sterol desaturase activity (IDA); iron ion binding (IEA)
GO process: ergosterol biosynthetic process (IMP); fatty acid biosynthetic process (IEA)
GO component: endoplasmic reticulum lumen (IDA); integral component of membrane (IEA)
Domains: Fatty_acid_hydroxylase